ALAS1: pathway-derived functional interactions
Reactome functional interaction network. Organism: Homo sapiens.

ALAS1 is acted on by [expression control] NFIC.
ALAS1 is functionally linked, without direction, to [same complex, shared input] CLPP, CLPX.
ALAS1 is functionally linked, without direction, to [same reaction] CPOX, HMBS, UROD, UROS.